Pathway figure: Role and mechanism of the Dectin-1-mediated Syk/NFKB signaling pathway in Talaromyces marneffei infection
Paper: Role and mechanism of the Dectin-1-mediated Syk/NF-κB signaling pathway in Talaromyces marneffei infection. Yang Peng, et al. Exp Ther Med. 2022 Jan;23(1):84. PMC8688926, F5
Automatic matches of the figure's words to Homo sapiens gene names (unchecked): CLEC7A, SYK, IKBKG, CHUK, IKBKB, RELA, SYT1, GORASP1, WNK1, CD40, ARHGEF7, ASCC1, H3P40, NFKB1, TNF, CXCL8

Caption: Schematic representation of Dectin-1 and its roles in the immune response to Talaromyces marneffei infection addressed in the present study. T. marneffei binds and activates Dectin-1 receptor, leading to activation of the NF-κB signaling pathway, including activation of IKK complexes, release of p50/p65 complexes from the inhibitor complex with IκBα, and translocation of the phosphorylated p50/p65 heterocomplex to the nucleus, where the transcription of proinflammatory genes, such as the cytokines TNF-α and IL-8, is induced. Syk, spleen tyrosine kinase; Dectin-1, dendritic cell-associated C-type lectin-1; IκBα, nuclear factor of κ light polypeptide gene enhancer in B-cells inhibitor, α; p, phosphorylated.
